RHEA:17997: cobalt-factor II C(20)-methyltransferase

Enzyme classification: EC 2.1.1.151, cobalt-factor II C(20)-methyltransferase
Equation: Co-precorrin-2 + S-adenosyl-L-methionine = Co-precorrin-3 + S-adenosyl-L-homocysteine + H(+)
Left side:
- Co-precorrin-2 [cobalt-precorrin-2(8−)]: CHEBI:60053; formula C42H38CoN4O16, charge -8; SMILES C[C@@]1(CC(=O)[O-])C2=CC3=[N+]4C(=Cc5c(CC(=O)[O-])c(CCC(=O)[O-])c6n5[Co-2]45N2C(=CC2=[N+]5C(=C(CCC(=O)[O-])C2CC(=O)[O-])C6)[C@H]1CCC(=O)[O-])[C@@](C)(CC(=O)[O-])[C@@H]3CCC(=O)[O-]
- S-adenosyl-L-methionine [S-adenosyl-L-methionine zwitterion]: CHEBI:59789; formula C15H23N6O5S, charge 1; SMILES C[S+](CC[C@H]([NH3+])C(=O)[O-])C[C@H]1O[C@@H](n2cnc3c(N)ncnc32)[C@H](O)[C@@H]1O
Right side:
- Co-precorrin-3 [cobalt-precorrin-3(8−)]: CHEBI:60060; formula C43H40CoN4O16, charge -8; SMILES CC1=C2[N+]3=C(C=C4N5C(=CC6=[N+]7C(=C(CCC(=O)[O-])C6CC(=O)[O-])Cc6c(CCC(=O)[O-])c(CC(=O)[O-])c1n6[Co-2]573)[C@@H](CCC(=O)[O-])[C@]4(C)CC(=O)[O-])[C@@H](CCC(=O)[O-])[C@]2(C)CC(=O)[O-]
- S-adenosyl-L-homocysteine [S-adenosyl-L-homocysteine zwitterion]: CHEBI:57856; formula C14H20N6O5S, charge 0; SMILES Nc1ncnc2c1ncn2[C@@H]1O[C@H](CSCC[C@H]([NH3+])C(=O)[O-])[C@@H](O)[C@H]1O
- H(+) [hydron]: CHEBI:15378; formula H, charge 1; SMILES [H+]
Reaction SMILES (left to right): C[C@@]1(CC(=O)[O-])/C2=C/C3=C(CC(=O)[O-])C(CCC(=O)[O-])=C4CC5=C(CCC(=O)[O-])C(CC(=O)[O-])C6=[N+]5[Co-2]5(N34)N3/C(=C\6)[C@@H](CCC(=O)[O-])[C@](C)(CC(=O)[O-])/C3=C/C(=[N+]25)[C@H]1CCC(=O)[O-].C[S+](CC[C@H]([NH3+])C(=O)[O-])C[C@H]1O[C@@H](N2C=NC3=C2N=CN=C3N)[C@H](O)[C@@H]1O>>CC1=C2/[N+]3=C(/C=C4\N5/C(=C\C6=[N+]7C(=C(CCC(=O)[O-])C6CC(=O)[O-])CC6=C(CCC(=O)[O-])C(CC(=O)[O-])=C1N6[Co-2]573)[C@@H](CCC(=O)[O-])[C@]4(C)CC(=O)[O-])[C@@H](CCC(=O)[O-])[C@]2(C)CC(=O)[O-].NC1=NC=NC2=C1N=CN2[C@@H]1O[C@H](CSCC[C@H]([NH3+])C(=O)[O-])[C@@H](O)[C@H]1O.[H+]
Status: approved, chemically balanced.
Gene Ontology function: GO:0043781 cobalt-factor II C20-methyltransferase activity
Cross-references: MetaCyc RXN-8760; KEGG R05808

Enzymes curated in Swiss-Prot (2 proteins, 2 organisms):
- Methanocaldococcus jannaschii (strain ATCC 43067 / DSM 2661 / JAL-1 / JCM 10045 / NBRC 100440) (Methanococcus jannaschii): cbiL, Probable cobalt-precorrin-2 C(20)-methyltransferase (Q58181)
- Salmonella typhimurium (strain LT2 / SGSC1412 / ATCC 700720): cbiL, Cobalt-precorrin-2 C(20)-methyltransferase (Q05593)

Literature: PMID:1451790, PMID:17567575, PMID:16042604, PMID:9778368, PMID:17229157
